C8x-C8y:*-O1a:C8x+S2x-C8x+S2x
KEGG reaction class RC02016 (atom-type changes at the reaction centre, the different atoms and the matched atoms)

Substrate-product pairs
- Thiophene-2-carbonyl-CoA / 5-Hydroxythiophene-2-carbonyl-CoA

Reactions
- Thiophene-2-carbonyl-CoA + Reduced acceptor + Oxygen <=> 5-Hydroxythiophene-2-carbonyl-CoA + Acceptor + H2O (R05742)
